A biochemical reaction

## Equation
(-)-endo-Fenchol + NADP+ <=> (1S,4R)-(+)-Fenchone + NADPH + H+

## Compounds
* NADPH (C00005, C21H30N7O17P3)
* NADP+ (C00006, C21H29N7O17P3)
* H+ (C00080, H)
* (-)-endo-Fenchol (C02344, C10H18O)
* (1S,4R)-(+)-Fenchone (C11387, C10H16O)

## Substrate-product pairs
* NADPH / NADP+ (RC00001)
* (-)-endo-Fenchol / (1S,4R)-(+)-Fenchone (RC00985)

Name of this reaction: (-)-endo-fenchol:NADP+ oxidoreductase
KEGG reaction R09985

## Enzymes
* (-)-endo-fenchol dehydrogenase (EC 1.1.1.322)

## Cross-references
* RHEA: 32338
